KIR3DL1 (killer cell immunoglobulin-like receptor, three domains, long cytoplasmic tail, 1)
Signalling relations curated in SPIKE. Organism: Homo sapiens.

Interacts with: APOH (Y2H) [PMID 18624398]; HLA-B (IP) [PMID 16189514]; RNF7 (Y2H) [PMID 18624398]; BMP1 (Y2H) [PMID 18624398]; SDS (Y2H) [PMID 18624398]; A2M (Y2H) [PMID 18624398]; VTN (Y2H) [PMID 18624398]; NAA10 (Y2H) [PMID 16189514]; CTSL (Y2H) [PMID 18624398]; NDUFAF3 (Y2H) [PMID 18624398]